Reaction: (S)-2,3-epoxysqualene (MNXM727928) = 14-Epi-Thalianol (MNXM737000)
Mass and charge balanced.
Compounds:
- (S)-2,3-epoxysqualene (MNXM727928; chebi:15441), C30H50O, charge 0, SMILES CC(C)=CCC/C(C)=C/CC/C(C)=C/CC/C=C(\C)CC/C=C(\C)CC[C@@H]1OC1(C)C
- 14-Epi-Thalianol (MNXM737000; chebi:181945), C30H50O, charge 0, SMILES CC(C)=CCC/C(C)=C/CC[C@H](C)[C@@]1(C)CCC2=C1CC[C@H]1C(C)(C)[C@@H](O)CC[C@]21C

The same reaction in each source database:
- KEGG: (S)-2,3-Epoxysqualene <=> Thalianol

Names: (S)-2,3-epoxysqualene mutase (cyclizing, thalianol-forming); thalianol synthase
EC numbers: 5.4.99.31 (thalianol synthase)
Source identifiers: KEGG R09709
MetaNetX MNXR150604
